Organism: Salmonella enteritidis PT4 (strain P125109)

Sub-pathway: (R)-pantoate from 3-methyl-2-oxobutanoate
Step 1 of 2: 3-methyl-2-oxobutanoate hydroxymethyltransferase, gene panB (SEN0187), UniProt B5R3E6, EC 2.1.2.11
  (6R)-5,10-methylene-5,6,7,8-tetrahydrofolate + 3-methyl-2-oxobutanoate + H2O = 2-dehydropantoate + (6S)-5,6,7,8-tetrahydrofolate [RHEA:11824]
  Cofactors: Mg(2+)
  Location: Cytoplasm
  Evidence for the pathway: by sequence model

Sub-pathway: beta-alanine from L-aspartate
Step 1 of 1: Aspartate 1-decarboxylase, gene panD (SEN0185), UniProt B5R3E4, EC 4.1.1.11
  L-aspartate + H(+) = beta-alanine + CO2 [RHEA:19497]
  Cofactors: pyruvate
  Location: Cytoplasm
  Function: Catalyzes the pyruvoyl-dependent decarboxylation of aspartate to produce beta-alanine.
  Evidence for the pathway: by sequence model

Sub-pathway: (R)-pantothenate from (R)-pantoate and beta-alanine
Step 1 of 1: Pantothenate synthetase, gene panC (SEN0186), UniProt B5R3E5, EC 6.3.2.1
  (R)-pantoate + beta-alanine + ATP = (R)-pantothenate + AMP + diphosphate + H(+) [RHEA:10912]
  Location: Cytoplasm
  Function: Catalyzes the condensation of pantoate with beta-alanine in an ATP-dependent reaction via a pantoyl-adenylate intermediate.
  Evidence for the pathway: by sequence model

Pathway: (R)-pantothenate biosynthesis (cofactor biosynthesis) in Salmonella enteritidis PT4 (strain P125109).
